Mitochondrial unfolded protein response (UPRmt)

Organism: Homo sapiens
Source: Reactome R-HSA-9841251

Part of: Cellular responses to stress

Misfolded proteins in mitochondria activate the mitochondrial unfolded protein response (mtUPR), a program of gene expression that increases capacities for protein folding and protein degradation within the mitochondria (Zhao et al. 2002, Aldridge et al. 2007, reviewed in Cilleros-Holgado et al. 2023). Four interrelated pathways that regulate the mtUPR have been delineated: activation of Heat Shock Factor 1 (HSF1) by dissociation from HSPA1A,B (HSP70) (Sutandy et al. 2023), enhanced translocation of ATF5 to the nucleus (Fiorese et al. 2016), activation of the estrogen receptor alpha (ESR1) by phosphorylation, and activation of FOXO3 by deacetylation (reviewed in Kenny and Germain 2017, Munch 2018, Shpilka and Haynes 2018, Zhou et al. 2022).
The mtUPR appears to be initiated by the accumulation of reactive oxygen species (ROS) and mitochondrial precursor proteins in the cytosol (Sutandy et al. 2023). The ROS oxidize cysteine residues on DNAJA1, causing DNAJA1 to displace HSF1 from the chaperone HSPA1A,B (HSP70). HSF1 then transits to the nucleus, trimerizes, and activates expression of genes encoding chaperones (Sutandy et al. 2023).
The transcription factor ATF5, which is normally imported into mitochondria, instead accumulates in the cytosol and transits to the nucleus (Fiorese et al. 2016), where it acts with HSF1 to increase expression of chaperone genes (Fiorese et al. 2016, Sutandy et al. 2023). ATF5 may act downstream of HSF1, as ATF5 is not required to initiate the mtUPR (Sutandy et al. 2023).
ROS also activate the protein kinase AKT1 (PKB) (Papa and Germain 2011), which phosphorylates the estrogen receptor ESR1 (Campbell et al. 2001, Papa and Germain 2011). Phosphorylated ESR1 transits to the nucleus and, independently of estrogen, activates the expression of HTRA2 (OMI), NRF1, and other genes involved in mitochondrial homeostasis as part of the mitochondrial unfolded response (Papa and Germain 2011).
Through an uncharacterized mechanism, ROS cause increased expression of the deacetylase SIRT3, which directly or indirectly causes the deacetylation of the transcription factor FOXO3. Deacetylated FOXO3 in the nucleus increases expression of the antioxidant enzymes mitochondrial superoxide dismutase (SOD2, MnSOD) and peroxisomal catalase (CAT) in the mitochondrial unfolded response (Papa and Germain 2014).
Though ATF4 and CHOP are also key regulators of the mtUPR (Zhao et al. 2002, Quiros et al. 2017), the mechanisms that activate them in response to unfolded protein are not well characterized and may involve the phosphorylation of the EIF2S1 subunit of the translation factor eIF2alpha; however, none of the four known EIF2S1 kinases (GCN2, HRI, PERK, and PKR) are required for activation of CHOP (Munch and Harper 2016).
PMID: 11139588, 30049264, 27426517, 37286597, 19652361, 28566324, 38136659, 27350246, 21486948, 35908669, 17849004, 24324009, 29165426, 12198143, 28470001, 28799020

Steps, following the curated links (steps without a link are placed after those that make their inputs):

1. Reactive oxygen species oxidize DNAJA1
Reactive oxygen species produced due to the presence of unfolded proteins in the mitochondrial matrix oxidize two cysteine residues (cysteine-149 and cysteine-150) on DNAJA1 (Sutandy et al. 2023). The nature of the oxidized cysteine residues (sulfenic, sulfinic, sulfonic) is unknown. Reactive oxygen species are required to activate the mitochondrial unfolded protein response (Sutandy et al. 2023).
Inputs: ROS + DNAJA1
Outputs: SOH-C149,C150-DNAJA1
Takes place in: cytosol
Where:
  ROS = reactive oxygen species
  SOH-C149,C150-DNAJA1: with L-cysteine sulfenic acid at 149, L-cysteine sulfenic acid at 150
PMID: 37286597
Next: step 2

2. Oxidized DNAJA1 binds HSPA1A,B (HSP70) displacing HSF1
Oxidized DNAJA1 and, possibly, mitochondrial proteins stranded in the cytosol bind to HSPA1A or HSPA1B (HSP70) (Sutandy et al. 2023). In unstressed cells, HSPA1A,B is bound to HSF1. The binding of other proteins to HSPA1A,B causes dissociation of HSF1 (Sutandy et al. 2023), which is activated by phosphorylation, translocation to the nucleus, and trimerization (Baler et al. 1993).
Inputs: SOH-C149,C150-DNAJA1 + HSF1:HSPA1A,B
Outputs: HSPA1A,B:ox-C149,C150-DNAJA1 + HSF1
Takes place in: cytosol
Where:
  HSF1:HSPA1A,B = complex of HSPA1A,B, HSF1
  HSPA1A,B = any of HSPA1A, HSPA1B
  HSPA1A,B:ox-C149,C150-DNAJA1 = complex of HSPA1A,B, SOH-C149,C150-DNAJA1
PMID: 8455624, 37286597
Next: step 3

3. HSF1 is activated by phosphorylation, translocation to the nucleus, and trimerization
During the mitochondrial unfolded protein response (mtUPR), HSF1 is activated by phosphorylation (Katiyar et al. 2020, also observed during heat shock in Sarge et al. 1993), translocation from the cytosol to the nucleus (Baler et al. 1993, Sarge et al. 1993, Sutandy et al. 2023, Katiyar et al. 2020), trimerization (Baler et al. 1993 and inferred from the mouse homolog in Sarge et al. 1993, Katiyar et al. 2020), and possible oxidation of two cysteine residues (Cys-35 and Cys-105, inferred from the mouse homolog in Anh and Thiele 2003) in an uncharacterized order of events. These alterations expose the DNA-binding domain of HSF1, causing HSF1 to bind DNA elements of target genes (Baler et al. 1993).
Inputs: 3 HSF1 [cytosol] + 3 ATP [cytosol]
Outputs: 3 ADP [cytosol] + p-S326-HSF1 trimer [nucleoplasm]
Where:
  p-S326-HSF1 trimer = complex of 3 p-S326-hC36,103-HSF1
  p-S326-hC36,103-HSF1: with L-cystine (cross-link) at 103, L-cystine (cross-link) at 36, O-phospho-L-serine at 326
PMID: 8455624, 8441385, 37286597, 32302062, 12600944
Next: step 6, step 9

4. ATF5 translocates from the cytosol to the mitochondrial matrix
In unstressed cells, ATF5 is translocated from the cytosol to the mitochondrial matrix (Fiorese et al. 2016). ATFS-1, the nematode homolog of human ATF5, is constitutively degraded by Lon-P in the matrix (Nargund et al. 2012). Human LONP1 may similarly degrade ATF5 in the mitochondrial matrix; however, this has not been demonstrated.
Inputs: ATF5 [cytosol]
Outputs: ATF5 [mitochondrial matrix]
PMID: 27426517, 22700657

5. ATF5 translocates from the cytosol to the nucleoplasm
ATF5 contains both a nuclear localization sequence and a mitochondrial targeting sequence (Fiorese et al. 2016). In unstressed cells, ATF5 is efficiently imported into mitochondria, where it is likely degraded by LONP1 (Fiorese et al. 2016). Upon mitochondrial stress that causes a reduction in mitochondrial import of proteins, less ATF5 is imported into mitochondria, ATF5 accumulates in the cytosol, and a greater amount of ATF5 is imported into the nucleus (Fiorese et al. 2016). Within the nucleus ATF5, activates transcription of genes such as HSPA9 (mtHSP70), HSPE1 (HSP10, Chaperonin 10), LONP1 (Fiorese et al. 2016), and possibly CHOP (Yamazaki et al. 2010) that alleviate mitochondrial stress. The action of ATF5 appears to be downstream of the activation of HSF1 (Sutandy et al. 2023).
Inputs: ATF5 [cytosol]
Outputs: ATF5 [nucleoplasm]
PMID: 27426517, 37286597, 20654631
Next: step 6, step 9, step 12, step 11

6. ATF5 and HSF1 trimer bind the bidirectional promoter of the HSPD1 gene and HSPE1 gene
Both HSF1 and ATF5 bind the bidirectional promoter of the HSPD1 gene (HSP60 gene) and HSPE1 gene (HSP10 gene) after unfolded proteins accumulate in the mitochondrial matrix (Sutandy et al. 2023, the presence of HSF1 at the HSPD1/HSPE1 promoter is also inferred from mouse homologs in Katiyar et al. 2020).
Inputs: ATF5 + p-S326-HSF1 trimer + HSPE1 gene + HSPD1 gene
Outputs: ATF5:HSF1 trimer:HSPD1 gene:HSPE1 gene
Takes place in: nucleoplasm
Where:
  ATF5:HSF1 trimer:HSPD1 gene:HSPE1 gene = complex of ATF5, p-S326-HSF1 trimer, HSPE1 gene, HSPD1 gene
PMID: 37286597, 32302062
Next: step 8, step 7

7. ATF5 and HSF1 trimer activate expression of HSPE1
During the mitochondrial response to unfolded protein (mtUPR), a reduction of mitochondrial protein import causes ATF5 to accumulate in the nucleus and activate expression of the mitochondrial chaperone HSPE1 (HSP10) (Fiorese et al. 2016). Trimeric Heat shock factor protein 1 (HSF1) phosphorylated on serine-326 is also required for expression of HSPE1 during the mtUPR Sutndy et al. 2023, inferred from mouse homologs in Katiyar et al. 2020).
Inputs: HSPE1 gene [nucleoplasm]
Outputs: HSPE1 [mitochondrial matrix]
Activators (+): ATF5:HSF1 trimer:HSPD1 gene:HSPE1 gene [nucleoplasm] (active unit: ATF5, p-S326-hC36,103-HSF1)
PMID: 27426517, 37286597, 32302062

8. ATF5 and HSF1 trimer activate expression of HSPD1
During the mitochondrial response to unfolded protein (mtUPR), a reduction of mitochondrial protein import causes ATF5 to accumulate in the nucleus and activate expression of the mitochondrial chaperone HSPD1 (HSP60) (Fiorese et al. 2016). Trimeric Heat shock factor protein 1 (HSF1) phosphorylated on serine-326 is also required for expression of HSPD1 during the mtUPR Sutndy et al. 2023, inferred from mouse homologs in Katiyar et al. 2020).
Inputs: HSPD1 gene [nucleoplasm]
Outputs: HSPD1 [mitochondrial matrix]
Activators (+): ATF5:HSF1 trimer:HSPD1 gene:HSPE1 gene [nucleoplasm] (active unit: ATF5, p-S326-hC36,103-HSF1)
PMID: 27426517, 37286597, 32302062

9. ATF5 and HSF1 trimer bind the HSPA9 gene
Both HSF1 and ATF5 bind the promoter of the HSPA9 gene (mt-HSP70 gene) after unfolded proteins accumulate in the mitochondrial matrix (Sutandy et al. 2023, the presence of HSF1 at the HSPA9 promoter is also inferred from mouse homologs in Katiyar et al. 2020).
Inputs: ATF5 + p-S326-HSF1 trimer + HSPA9 gene
Outputs: ATF5:HSF1 trimer:HSPA9 gene
Takes place in: nucleoplasm
Where:
  ATF5:HSF1 trimer:HSPA9 gene = complex of ATF5, p-S326-HSF1 trimer, HSPA9 gene
PMID: 37286597, 32302062
Next: step 10

10. ATF5 and HSF1 trimer activate expression of HSPA9 (mtHSP70)
During the mitochondrial response to unfolded protein (mtUPR), a reduction of mitochondrial protein import causes ATF5 to accumulate in the nucleus and activate expression of the mitochondrial chaperone HSPA9 (mtHSP70) (Fiorese et al. 2016). Trimeric Heat shock factor protein 1 (HSF1) phosphorylated on serine-326 is also required for expression of HSPA9 during the mtUPR (Sutandy et al. 2023, inferred from mouse homologs in Katiyar et al. 2020).
Inputs: HSPA9 gene [nucleoplasm]
Outputs: HSPA9 [mitochondrial matrix]
Activators (+): ATF5:HSF1 trimer:HSPA9 gene [nucleoplasm] (active unit: ATF5, p-S326-hC36,103-HSF1)
PMID: 27426517, 37286597, 32302062

11. ATF5 activates expression of LONP1
During the mitochondrial response to unfolded protein (mtUPR), a reduction of mitochondrial protein import causes ATF5 to accumulate in the nucleus and activate expression of the mitochondrial protease LONP1 (Fiorese et al. 2016).
Inputs: LONP1 gene [nucleoplasm]
Outputs: LONP1 [mitochondrial matrix]
Activators (+): ATF5 [nucleoplasm]
PMID: 27426517

12. ATF5 activates expression of DEFA5
During the mitochondrial response to unfolded protein (mtUPR), a reduction of mitochondrial protein import causes ATF5 to accumulate in the nucleus and activate expression of the extracellular defensin DEFA5 (HD-5) (Fiorese et al. 2016).
Inputs: DEFA5 gene [nucleoplasm]
Outputs: DEFA5(20-94) [Golgi lumen]
Activators (+): ATF5 [nucleoplasm]
PMID: 27426517

13. Phosphorylation of AKT1 on serine-473 in response to reactive oxygen species
The presence of unfolded protein in the mitochondrial intermembrane space causes the cytosolic kinase AKT to be phosphorylated on serine-473 by an uncharacterized mechanism that requires the generation of reactive oxygen species (Papa and Germain 2011).
Inputs: AKT1 + ATP
Outputs: ADP + p-S473-AKT1
Takes place in: cytosol
Where:
  p-S473-AKT1: with O-phospho-L-serine at 473
PMID: 21486948
Next: step 14

14. p-S473-AKT1 phosphorylates ESR1 on serine-167
In response to an accumulation of unfolded protein in the mitochondrial intermembrane space, the kinase AKT is activated by phosphorylation through an uncharacterized mechanism, and phosphorylates estrogen receptor alpha (ESR1) (Papa and Germain 2011) on serine-167 (Campbell et al. 2001, Papa and Germain 2011).
Inputs: ESR1 dimer + 2 ATP
Outputs: p-S167-ESR1 dimer + 2 ADP
Takes place in: cytosol
Catalysed by: p-S473-AKT1, protein serine kinase activity (EC 2.7.11.1)
Where:
  ESR1 dimer = complex of 2 ESR1
  p-S167-ESR1 dimer = complex of 2 p-S167-ESR1
  p-S167-ESR1: with O-phospho-L-serine at 167
PMID: 11139588, 21486948
Next: step 15

15. p-S167-ESR1 translocates from the cytosol to the nucleus
Phosphorylated estrogen receptor alpha (ESR1) translocates from the cytosol to the nucleus, where it activates expression of HTRA2, a protease in the mitochondrial intermembrane space, and NRF1, a regulator of genes encoding components of the oxidative respiratory chain (Papa and Germain 2011). Phosphorylated ESR1 also causes increased activity of the proteasome (Papa and Germain 2011). Phosphorylated ESR1 is able to activate transcription in the absence of its ligand, estrogen (Campbell et al. 2001). Evidence from expression of mutant SOD1 in mice indicates that the ESR1 pathway of the mtUPR is stronger in females than in males and may account for some sex-specific differences in phenotypes (Riar et al. 2017).
Inputs: p-S167-ESR1 dimer [cytosol]
Outputs: p-S167-ESR1 dimer [nucleoplasm]
PMID: 28186560, 11139588, 21486948
Next: step 16, step 17

16. p-S167-ESR1 activates expression of NRF1
In response to unfolded protein in the mitochondrial matrix, AKT1 (PKB1) is phosphorylated by an unknown mechanism (Papa and Germain 2011) and then phosphorylates the estrogen receptor ESR1 (Campbell et al. 2001, Papa and Germain 2011), which transits to the nucleus and activates expression of NRF1 (Papa and Germain 2011) independently of estrogen (Campbell et al. 2001). NRF1 is a nuclear transcription factor that activates anti-oxidant gene and is required for mitochondrial homeostasis in mice (Hu et al. 2022).
Inputs: NRF1 gene
Outputs: NRF1
Takes place in: nucleoplasm
Activators (+): p-S167-ESR1 dimer
PMID: 11139588, 21486948, 36174386

17. p-S167-ESR1 activates expression of HTRA2 (OMI)
In response to unfolded protein in the mitochondrial matrix, AKT1 (PKB1) is phosphorylated by an unknown mechanism (Papa and Germain 2011) and then phosphorylates the estrogen receptor ESR1 (Campbell et al. 2001, Papa and Germain 2011), which transits to the nucleus and activates expression of HTRA2 (OMI), a serine protease involved in mitochondrial protein degradation (Papa and Germain 2011) independently of estrogen (Campbell et al. 2001).
Inputs: HTRA2 gene [nucleoplasm]
Outputs: HTRA2 [mitochondrial intermembrane space]
Activators (+): p-S167-ESR1 dimer [nucleoplasm]
PMID: 11139588, 21486948

18. SIRT3 deacetylates Ac-K272,K290-FOXO3
In response to unfolded protein in the mitochondrial intermembrane space or the mitochondrial matrix, levels of SIRT3 mRNA increase and SIRT3 causes deacetylation of the transcription factor FOXO3. The increase in SIRT3 requires reactive oxygen species and the deacetylation may be indirect (Papa and Germain 2014); however, SIRT3 is observed to directly interact with FOXO3 in other situations: SIRT3 directly deacetylates FOXO3 in response to oxidative stress (Tseng et al. 2013) or hypoxia (Tseng et al. 2014). Additionally, the N-terminus of SIRT3 is cleaved during import into the matrix (Celestini et al. 2018) and imported SIRT3 forms a complex with FOXO3 in the mitochondrial matrix (Jacobs et al. 2008, Peserico et al. 2013).
Inputs: Ac-K271,K290-FOXO3(?-673) + 2 NAD + 2 H2O
Outputs: 2 2'-O-acetyl-ADP-ribose + FOXO3(?-673)
Takes place in: mitochondrial matrix
Catalysed by: SIRT3(?-399), protein lysine deacetylase activity (EC 2.3.1.286)
Where:
  Ac-K271,K290-FOXO3(?-673): with N6-acetyl-L-lysine at 271, N6-acetyl-L-lysine at 290
  2'-O-acetyl-ADP-ribose = 2''-O-acetyl-ADP-D-ribose(2-)
PMID: 24324009, 29445193, 25162939, 23283301, 18781224, 23665396
Next: step 19

19. FOXO3 translocates from the mitochondrial matrix to the nucleus
Deacetylation of FOXO3 promotes its nuclear localization (Tseng et al. 2013, Papa and Germain 2014) and its activation of the SOD2 (MnSOD) gene and the catalase (CAT gene (Papa and Germain 2014).
Inputs: FOXO3(?-673) [mitochondrial matrix]
Outputs: FOXO3 [nucleoplasm]
PMID: 24324009, 23665396
Next: step 20, step 21

20. FOXO3 activates expression of CAT
During the response to unfolded proteins in mitochondria (mtUPR), FOXO3 that is activated by deacetylation translocates to the nucleus and activates expression of the Catalase (CAT) gene (Papa and Germain 2014). FOXO3 may bind the promoter of the CAT gene, but this has not been assayed during mtUPR.
Inputs: CAT gene [nucleoplasm]
Outputs: CAT [cytosol]
Activators (+): FOXO3 [nucleoplasm] (active unit: FOXO3)
PMID: 24324009

21. FOXO3 activates expression of SOD2
During the response to unfolded proteins in mitochondria (mtUPR), FOXO3 that is activated by deacetylation translocates to the nucleus and activates expression of the manganese-type superoxide dismutase gene (SOD2 gene, MnSOD gene) (Papa and Germain 2014). FOXO3 may bind the promoter of the SOD2 gene, but this has not been assayed during mtUPR.
Inputs: MnSOD (SOD2) (DNA) [nucleoplasm]
Outputs: SOD2 [mitochondrial matrix]
Activators (+): FOXO3 [nucleoplasm] (active unit: FOXO3)
PMID: 24324009

Members (18): AKT1, ATF5, CAT, DEFA5, DNAJA1, ESR1, FOXO3, HSF1, HSPA1A, HSPA1B, HSPA9, HSPD1, HSPE1, HTRA2, LONP1, NRF1, SIRT3, SOD2